Ribonucleosides
Homo sapiens, Comparative Toxicogenomics Database, MeSH D012263

Ribonucleosides results in increased expression of mRNA:
- NRF1, PPARGC1A, SOD2, TFAM (PMID 16380484)

Interactions in context:
- PRKAA1 protein affects the reaction [Ribonucleosides results in increased expression of PPARGC1A mRNA] (PMID 16380484)
- PRKAA1 protein affects the reaction [Ribonucleosides inhibits the reaction [Glucose deficiency results in increased chemical synthesis of Reactive Oxygen Species]] (PMID 16380484)
- PRKAA1 protein affects the reaction [Ribonucleosides results in increased expression of SOD2 mRNA] (PMID 16380484)
- PRKAA1 protein affects the susceptibility to Ribonucleosides (PMID 16380484)
